Reaction: 2-oxoglutarate + L-kynurenine = 4-(2-aminophenyl)-2,4-dioxobutanoate + L-glutamate
Mass and charge balanced.
Compounds:
- 2-oxoglutarate (MNXM1368744; chebi:16810), C5H4O5, charge -2, SMILES O=C([O-])CCC(=O)C(=O)[O-]
- L-kynurenine (MNXM733142; chebi:57959), C10H12N2O3, charge 0, SMILES NC1=CC=CC=C1C(=O)C[C@H]([NH3+])C(=O)[O-]
- 4-(2-aminophenyl)-2,4-dioxobutanoate (MNXM466; chebi:58147), C10H8NO4, charge -1, SMILES NC1=C(C(=O)CC(=O)C(=O)[O-])C=CC=C1
- L-glutamate (MNXM741173; chebi:29985), C5H8NO4, charge -1, SMILES [NH3+][C@@H](CCC(=O)[O-])C(=O)[O-]

The same reaction in each source database:
- BiGG: L-Glutamate + 4-(2-Aminophenyl)-2,4-dioxobutanoate = 2-Oxoglutarate + L Kynurenine C10H12N2O3
- KEGG: L-Kynurenine + 2-Oxoglutarate <=> 4-(2-Aminophenyl)-2,4-dioxobutanoate + L-Glutamate
- MetaCyc: L-kynurenine + 2-oxoglutarate <=> L-glutamate + 4-(2-aminophenyl)-2,4-dioxobutanoate
- Rhea: L-kynurenine + 2-oxoglutarate = 4-(2-aminophenyl)-2,4-dioxobutanoate + L-glutamate
- SABIO-RK: 2-Oxoglutarate + L-Kynurenine = L-Glutamate + 4-(2-Aminophenyl)-2,4-dioxobutanoate
- ModelSEED: 2-Oxoglutarate + L-Kynurenine = L-Glutamate + 4-(2-Aminophenyl)-2,4-dioxobutanoate
- ModelSEED: 2-Oxoglutarate + Kynurenine = L-Glutamate + 4-(2-Aminophenyl)-2,4-dioxobutanoate
- VMH: 2-Oxoglutarate + L-kynurenine => L-glutamate + 4-(2-aminophenyl)-2,4-dioxobutanoate

Names: L-Kynurenine:2-oxoglutarate aminotransferase; L-Kynurenine:2-oxoglutarate aminotransferase, mitochondrial; L-kynurenine:2-oxoglutarate aminotransferase; R01956; kynurenine-oxoglutarate transaminase; 2.6.1.7-RXN.c; L-kynurenine aminotransferase; kynurenine 2-oxoglutarate transaminase; kynurenine aminotransferase; kynurenine transaminase (cyclizing); kynurenine--oxoglutarate transaminase
EC numbers: 2.6.1.7 (kynurenine--oxoglutarate transaminase)
Source identifiers: BiGG KYNAKGAT, BiGG KYNAKGATm, KEGG R01956, MetaCyc 2.6.1.7-RXN, Rhea 20964, SABIO-RK 2003, ModelSEED rxn01435, ModelSEED rxn17658, VMH KYNAKGAT
MetaNetX MNXR100948
